Organism: Homo sapiens
Source: HGNC, functional category of intercellular communication
Parent category: receptor

Members (3):
BSG, EMB, NPTN

Category: basigin